ECHDC2 (enoyl CoA hydratase domain containing 2)
Signalling relations curated in SPIKE. Organism: Homo sapiens.

Interacts with: MAGEC1 (Y2H) [PMID 17145710]